# TCF23 (transcription factor 23)

Organism: Homo sapiens
Source: CollecTRI2
Regulator class: DNA-binding transcription factor
Content: signed links from curated resources and from text mining of abstracts (ExTRI2); counts in brackets are statements of an increase or a decrease

Repressed targets (2):
- MYOD1 (myogenic differentiation 1): GOA; PMID 10652346
- TCF3 (transcription factor 3): GOA; PMID 10652346
